CXCR5: innate immunity interactions
Curated in InnateDB. Organism: Homo sapiens.

CXCR5 interacts with POU2F1 (physical association; CXCR5 dna). electrophoretic mobility shift assay, myeloblast, promyelocytic leukemia cell line, PMID 14993281
CXCR5 physically interacts with RXRA (physical interaction; CXCR5 dna). electrophoretic mobility shift assay, PMID 14993281
NFATC3 interacts with CXCR5 (physical association; CXCR5 dna). electrophoretic mobility shift assay, myeloblast, promyelocytic leukemia cell line, PMID 14993281
RARA physically interacts with CXCR5 (physical interaction; CXCR5 dna). electrophoretic mobility shift assay, PMID 14993281